Pathway figure: Metabolic pathway of propionyl-CoA and methylmalonyl-CoA
Paper: Methylmalonic acidemia/propionic acidemia – the biochemical presentation and comparing the outcome between liver transplantation versus non-liver transplantation groups. Tzu-Hung Chu, et al. Orphanet J Rare Dis. 2019;14:73. PMC6444613, Fig. 1
Text mining of the figure suggests these Homo sapiens genes: LMBRD1, IDE, CBLC, MMADHC, CBLB, MTRR, BRD1

Caption: Metabolic pathway of propionyl-CoA and methylmalonyl-CoA. Methylmalonic acidemia (MMA, MIM#251000) is caused either by a defect in methylmalonyl coenzyme A mutase (MUT, encoded by the mut gene, on chromosome 6p12.3) or by a defect in the uptake, transport or synthesis of 5’-deoxyadenosylcobalamin (AdoCbl). A disruption of the synthesis of AdoCbl is attributable either to a defect in cblA (251100), which is caused by a mutation in the MMAA gene located on chromosome 4q31, or to a defect in cblB (251110), which is caused by a mutation in the MMAB gene located on chromosome 12q24. Combined methylmalonic acidemia and homocystinuria occurs in individuals with mutations in cblC (277,400, MMACHC gene, located on chromosome 1p34), cblD (277,410, MMADHC gene, located on chromosome 2q23), and cblF (277380). Propionic acidemia (PA MIM#606054, is caused by deficiency in propionyl-CoA carboxylase (PCC), a biotin-dependent carboxylase that is present in the mitochondrial matrix. This enzyme is composed by two subunits, which are encoded by pccA, located on chromosome 3q22. 3 and pccB, located on chromosome 13q32.3
